KCNJ5 (Homo sapiens): relations recorded in Comparative Toxicogenomics Database
Gene-to-gene relations here were derived automatically, often by joining two papers through a shared chemical. They need not mean that one gene acts on the other.

KCNJ5 catalyses a step that follows the step catalysed by AGT [PMID 6257467, 7588239, 8423551, 8583479, 8952583, 16788141 and 7 more]; AGTR1 [PMID 22798349]; ALB [PMID 1825077, 22798349]; CYP11B2 [PMID 12525251, 12783697, 15731365, 16043663, 16054388, 19900470 and 2 more]; MAPK14 [PMID 14592955, 22798349]; NPPB [PMID 16333235, 20339970, 22798349]; POMC [PMID 2551692, 2831029, 3015796, 22798349]; REN [PMID 18679781, 22798349].
KCNJ5 has its expression controlled by TGFB1 [PMID 30165855].
KCNJ5 is affected by 17beta-estradiol [PMID 23019147, 30165855]; 2,2',4,4'-Tetrabromodiphenyl ether [PMID 23146750, 31826744]; 2,3,7,8-tetrachlorodibenzodioxine [PMID 21296121, 29673856]; 3,3',4,4',5-pentachlorobiphenyl [PMID 23146750]; Arsenic [PMID 25304211]; CGP 52608 [PMID 28238834]; Calcimycin [PMID 22798349]; N-methyl-4-phenylpyridinium [PMID 24810058]; Resveratrol [PMID 23557933]; Vitamin E [PMID 19244175]; aflatoxin B1 [PMID 27153756]; avobenzone [PMID 31016361]; benzo[a]pyrene [PMID 27901495]; bisphenol A [PMID 23019147, 30816183, 30951980, 32528016]; dexamethasone [PMID 34742744]; diethylstilbestrol [PMID 19371625]; doxorubicin [PMID 29803840]; formaldehyde [PMID 27664576, 27905399]; genistein [PMID 19371625, 23019147]; paracetamol [PMID 26690555]; sunitinib [PMID 31533062]; triclosan [PMID 30510588]; valproic acid [PMID 29154799]; zearalenone [PMID 19371625].
KCNJ5 is in a complex with RORA.